Protein complexes predicted from mass spectrometry experiments, hu.MAP 3.0, confidence level 2 of 6 (1 is the highest)
Organism: Homo sapiens

Complex 06429.1: AQR, CDC40, SYF2, BUD31, SNW1, CWF19L2, CWF19L1, KIAA1143, ESS2, ZNF830, GPATCH1, WDR83, CRNKL1, DHX35, XAB2, RBM22, CWC15, PPIE
Complex 06430.1: USP27X, ATXN7L3, USP51, ENY2
Complex 06431.1: ZNF593, HOXA9, RPL39, SP140L, GPATCH2L, CHCHD2
Complex 06432.1: IL17RC, DISP1
Complex 06433.1: PCK2, IARS2
Complex 06434.1: CDK16, CILK1
Complex 06435.1: SGSM2, CETN1, TWIST1, PCID2, CCDC191, Q8NDB6
Complex 06436.1: LRP2, TRAM2, SLC35F5, TTYH2, MANSC1
Complex 06437.1: SCRN1, PIN1
Complex 06438.1: ZNF197, ZKSCAN8, ZSCAN30, ZNF236
Complex 06439.1: MRPL33, TRUB2, MRPL3, MRPL19, MRPL28, MRPL49, MRPL58, MRPL23, MRPL51, MRPL2, MRPL54, MRPL14, MRPL21, MRPL55, MRPL10, MRPL52, MRPL41, MRPL50, MRPL43, GADD45GIP1, MRPL30, MRPL24, MSI2, MRPL38, MTERF3, MALSU1, MRPL53, MRPL48, RCC1L, MRPL34, MRPL57, MRPL32, MRPL20, MRPL13, MRPL9, MRPL4, MRPL1, MRPL37, MRPL18, MRPL46, MRPL44, MRM3, MRPL47, MRPS30, NGRN, MRPL40, MRPL17, MRPS18A, MRPL22, MRPL16, MRPL39, FASTKD2, MRPL35, MRPL15, MRPL27, MRPL11, MRPL42
Complex 06440.1: NCK1, TNK2, PIK3AP1
Complex 06441.1: RHPN2, TRMO
Complex 06442.1: LRRTM4, ZNF426
Complex 06443.1: MAGOH, SDE2, MAGOHB, PYM1, RBM8A
Complex 06444.1: SLC10A7, CLEC12B, PKDCC, GPC2, TP53I13, COQ2
Complex 06445.1: IQGAP1, MTFR1, ARHGAP21
Complex 06446.1: MLEC, KTN1, PIEZO1, TMEM43, RMND1, NDUFA12
Complex 06447.1: TNFRSF9, TMEM192, SEMA4A, SEC61A2
Complex 06448.1: PCMT1, ALDH16A1, DERA
Complex 06449.1: HS6ST1, POMGNT2, LRFN3
Complex 06450.1: TMCC2, DAZAP2, LHFPL6
Complex 06451.1: SPDEF, MECOM
Complex 06452.1: MCC, GAPVD1, MSANTD2, AGAP2, STOX2, RASAL2
Complex 06453.1: SEC24D, SEC24A, SEC24B, SEC24C, SEC23A, SEC23B
Complex 06454.1: C4BPA, CEACAM5, ANXA3, MMP8, CADPS2, GNG8
Complex 06455.1: PLEKHH2, ENTHD1
Complex 06456.1: TTC33, PHF5A, CCDC97, SKIC8
Complex 06457.1: SIN3B, KDM5A, BRCA2, MORF4L2, EMSY, GATAD1, PHF12, MORF4L1
Complex 06458.1: NBAS, SNAP23, GOSR2, STX16, BET1, STX7, YKT6, ZW10, STX6, STX10, VAMP4, VAMP5, GOSR1, NSF, VAMP7, PTTG1IP, NAPA, VAMP2, STX4, BNIP1, STX5, STX3, PTPRCAP, VAMP3, CLEC12A, SNAP47, STXBP5, RINT1, STX12, SCFD2, SCFD1, VTI1A, NAPG, VAMP8, NAPB, VPS45, USE1, STX18, VTI1B, C19orf25, STX8
Complex 06459.1: IMPDH1, QTGAL, SLC25A44, TRIM6, SETD4, MOK
Complex 06460.1: COL1A1, COL1A2, CBLL2
Complex 06461.1: BCKDHA, HDAC6
Complex 06462.1: VPS4B, PRSS22, VPS9D1
Complex 06463.1: MAGEB16, MAGEA4, P43362, MAGEA10, UVSSA, AMOT, SAXO6, TSPYL2, TSPYL4
Complex 06464.1: TGOLN2, CD53
Complex 06465.1: ZNF85, TRIM28, ZNF124, ZNF674, KRABD4, KRABD5
Complex 06466.1: CDC20B, LENG1
Complex 06467.1: LDLRAD4, NEDD4, ENTREP3, WBP1, NEDD4L, NDFIP2, HECW2
Complex 06468.1: SYNJ2, MDC1, SH3D19, RTKN2, MICALL1, SH3KBP1
